Subunit: RPS6KA3
Organism: Homo sapiens

Complexes listed under this subunit:
- RPS6KA3, BMF [PDB; PDB:8r58]
- RPS6KA3, SPRED2 [PDB; PDB:8eq5]
- RPS6KA3 x2 [PDB; PDB:5d9k, PDB:8xfy]
- Fgf2-Rsk2 complex: FGF2, RPS6KA3, RPS6KA2, RPS6KA1 [Compleat; PMID 15879597]